Thiol:disulfide interchange protein DsbC (dsbC, b2893, UniProt P0AEG6)

Organism: Escherichia coli K-12 MG1655
Location: Periplasm
General function: Involved in cell redox homeostasis
Specific function: Acts as a disulfide isomerase, interacting with incorrectly folded proteins to correct non-native disulfide bonds. DsbG and DsbC are part of a periplasmic reducing system that controls the level of cysteine sulfenylation, and provides reducing equivalents to rescue oxidatively damaged secreted proteins. Acts by transferring its disulfide bond to other proteins and is reduced in the process. DsbC is reoxidized by DsbD

Reactions:
fused thiol:disulfide interchange protein (reduced) + protein disulfide isomerase II (oxidized) => fused thiol:disulfide interchange protein (oxidized) + protein disulfide isomerase II (reduced)
protein disulfide isomerase II (oxidized) + 2 Glutathione => protein disulfide isomerase II (reduced) + Glutathione disulfide

Metabolites:
Glutathione; Glutathione disulfide

Gene Ontology:
Process: cell redox homeostasis; cellular homeostasis; cellular process

References:
PMID 9278503, PMID 19965429, PMID 16738553, PMID 9254601, PMID 9298646, PMID 1987126, PMID 10700276, PMID 8168498, PMID 8168497, PMID 7536035